# C1b-C2x:*-*:C1b+C2c-C1x+C2y; C1b-C2x:O2b+*-*+C1y:C2b-C2x; C2b-C1y:*-C2x:C1b+C2c-C1x+C1c; C2c-C1c:*-*:C1a+C1b+C2b-C1a+C1b+C1y
KEGG reaction class RC02557 (atom-type changes at the reaction centre, the different atoms and the matched atoms)

Substrate-product pairs:
- trans,trans-Farnesyl diphosphate / Zingiberene

Reactions:
- trans,trans-Farnesyl diphosphate <=> Zingiberene + Diphosphate (R09525)
